Relations of Homo sapiens CRLS1 in KEGG, through Pathway Commons
These relations were computed from reaction records, so a cited paper may support only one of the underlying steps.

CRLS1 catalyses a step that follows the step catalysed by ENTPD3; GLA; LPL.
CRLS1 catalyses a step that precedes the step catalysed by GLA.